Type: synthetic organic

Targets:
1. A1 receptor [ADORA1] (antagonist, selective; pKi 5.0; human; PMID 11906291)
2. A1 receptor [Adora1] (antagonist, selective; pKi 5.7; rat; PMID 8230124)
3. A2A receptor [Adora2a] (antagonist, selective; pKi 4.6; rat; PMID 8230124)
4. A2B receptor [ADORA2B] (antagonist, selective; pKi 7.3; human; PMID 11906291)
5. A3 receptor [ADORA3] (antagonist, selective; pKi 5.0; human; PMID 11906291)

Ligand: PSB1115